MNXR156403: Excretion of 6-beta-OH-gliclazide-glucuronide into hepatic vein

Reaction: 6-beta-OH-gliclazide-glucuronide (MNXM744459) [side 1] = 6-beta-OH-gliclazide-glucuronide (MNXM744459) [side 2]
Mass and charge balanced. Transport between compartments.
Compounds:
- 6-beta-OH-gliclazide-glucuronide (MNXM744459; biggM:6bhglzglc), C21H29N3O10S, charge 0, SMILES CC1=CC=C(S(=O)(=O)NC(=O)NN2CC3CCC(OC4OC(C(=O)O)C(O)C(O)C4O)C3C2)C=C1

The same reaction in each source database:
- BiGG 6BHGLZGLCitr: 6-beta-OH-gliclazide-glucuronide [cytosol] = 6-beta-OH-gliclazide-glucuronide [endoplasmic reticulum]
- BiGG 6BHGLZGLCtev (Excretion of 6-beta-OH-gliclazide-glucuronide into hepatic vein): 6-beta-OH-gliclazide-glucuronide [extracellular] = 6-beta-OH-gliclazide-glucuronide [cytosol]
- BiGG EX_6bhglzglc_e (Exchange reaction for 6-beta-OH-gliclazide-glucuronide in hepatic vein): 6-beta-OH-gliclazide-glucuronide [model boundary] = 6-beta-OH-gliclazide-glucuronide [extracellular]
